Organism: Homo sapiens
Source: TRRUST v2
Content: regulatory links found by sentence-based text mining and checked by hand

Activated targets (2):
- DNMT3B (DNA methyltransferase 3 beta): PMID 15362956
- DNMT3A (DNA methyltransferase 3 alpha): PMID 15362956

Repressed targets (3):
- MMP9 (matrix metallopeptidase 9): PMID 17071613
- CEACAM1 (CEA cell adhesion molecule 1): PMID 15126343
- HSD17B2 (hydroxysteroid 17-beta dehydrogenase 2): PMID 18270252

Targets, direction not stated (4):
- CD14 (CD14 molecule): PMID 11698458
- MAT2A (methionine adenosyltransferase 2A): PMID 11124935
- PAPSS2 (3'-phosphoadenosine 5'-phosphosulfate synthase 2): PMID 11931653
- TRA (T cell receptor alpha locus): PMID 1341900

Transcription factor: SP2 (Sp2 transcription factor)
